Ubiquinone biosynthesis in Paraburkholderia phytofirmans (strain DSM 17436 / LMG 22146 / PsJN) (Burkholderia phytofirmans)

Class: Cofactor biosynthesis

Member: 3-demethoxyubiquinol 3-hydroxylase, gene coq7 (Bphyt_3480), UniProt B2SYY5, EC 1.14.99.60
  a 5-methoxy-2-methyl-3-(all-trans-polyprenyl)benzene-1,4-diol + AH2 + O2 = a 3-demethylubiquinol + A + H2O [RHEA:50908]
  Cofactors: Fe cation
  Location: Cell membrane; Peripheral membrane protein
  Evidence for the pathway: by sequence model
Member: 4-hydroxybenzoate octaprenyltransferase, gene ubiA (Bphyt_0715), UniProt B2SXA0, EC 2.5.1.39
  all-trans-octaprenyl diphosphate + 4-hydroxybenzoate = 4-hydroxy-3-(all-trans-octaprenyl)benzoate + diphosphate [RHEA:27782]
  Cofactors: Mg(2+)
  Location: Cell inner membrane; Multi-pass membrane protein
  Evidence for the pathway: by sequence model
Member: 3-octaprenyl-4-hydroxybenzoate carboxy-lyase, gene ubiD (Bphyt_3106), UniProt B2T6D4, EC 4.1.1.98
  a 4-hydroxy-3-(all-trans-polyprenyl)benzoate + H(+) = a 2-(all-trans-polyprenyl)phenol + CO2 [RHEA:41680]
  Cofactors: prenylated FMN, Mn(2+)
  Location: Cell membrane; Peripheral membrane protein
  Evidence for the pathway: by sequence model
Member: Ubiquinone/menaquinone biosynthesis C-methyltransferase UbiE, gene ubiE (Bphyt_0649), UniProt B2SX35, EC 2.1.1.163, 2.1.1.201
  a 2-demethylmenaquinol + S-adenosyl-L-methionine = a menaquinol + S-adenosyl-L-homocysteine + H(+) [RHEA:42640]
  a 2-methoxy-6-(all-trans-polyprenyl)benzene-1,4-diol + S-adenosyl-L-methionine = a 5-methoxy-2-methyl-3-(all-trans-polyprenyl)benzene-1,4-diol + S-adenosyl-L-homocysteine + H(+) [RHEA:28286]
  Function: Methyltransferase required for the conversion of demethylmenaquinol (DMKH2) to menaquinol (MKH2) and the conversion of 2-polyprenyl-6-methoxy-1,4-benzoquinol (DDMQH2) to 2-polyprenyl-3-methyl-6-methoxy-1,4-benzoquinol (DMQH2).
  Evidence for the pathway: by sequence model
Member: Ubiquinone biosynthesis O-methyltransferase, gene ubiG (Bphyt_3011), UniProt B2T641, EC 2.1.1.222, 2.1.1.64
  a 3-demethylubiquinol + S-adenosyl-L-methionine = a ubiquinol + S-adenosyl-L-homocysteine + H(+) [RHEA:44380]
  a 3-(all-trans-polyprenyl)benzene-1,2-diol + S-adenosyl-L-methionine = a 2-methoxy-6-(all-trans-polyprenyl)phenol + S-adenosyl-L-homocysteine + H(+) [RHEA:31411]
  Evidence for the pathway: by sequence model
Regulator: Probable protein kinase UbiB, gene ubiB (Bphyt_0652), UniProt B2SX38, EC 2.7.-.-
  Location: Cell inner membrane; Single-pass membrane protein
  Function: Is probably a protein kinase regulator of UbiI activity which is involved in aerobic coenzyme Q (ubiquinone) biosynthesis.
